Pathway: lipoprotein biosynthesis (diacylglyceryl transfer)
Organism: Gillisella ampelina (strain ATCC BAA-846 / DSM 112012 / S4) (Agrobacterium vitis)

Class: Protein modification

Member: Phosphatidylglycerol--prolipoprotein diacylglyceryl transferase, gene lgt (Avi_3171), UniProt B9JZ26, EC 2.5.1.145
  L-cysteinyl-[prolipoprotein] + a 1,2-diacyl-sn-glycero-3-phospho-(1'-sn-glycerol) = an S-1,2-diacyl-sn-glyceryl-L-cysteinyl-[prolipoprotein] + sn-glycerol 1-phosphate + H(+) [RHEA:56712]
  Location: Cell inner membrane; Multi-pass membrane protein
  Function: Catalyzes the transfer of the diacylglyceryl group from phosphatidylglycerol to the sulfhydryl group of the N-terminal cysteine of a prolipoprotein, the first step in the formation of mature lipoproteins.
  Evidence for the pathway: by sequence model
